XB-ART-56593: Heparan sulfate proteoglycans regulate BMP signalling during neural crest induction. Pegge et al 2020.
Organism: Xenopus laevis
Type: Gene Ontology causal activity model
Gene products: grem1.L

Activities:
1. heparan sulfate proteoglycan binding, enabled by grem1.L [PMID 31883440]
   occurs in: extracellular region [PMID 9660951]
   part of: neural crest cell delamination [PMID 31883440]